Ortholog: phosphoribosyl 1,2-cyclic phosphate phosphodiesterase
KEGG ortholog K06167
Symbol: phnP
EC: 3.1.4.55

Reactions catalysed:
alpha-D-Ribose 1,2-cyclic phosphate 5-phosphate + H2O <=> D-Ribose 1,5-bisphosphate (R10205)

Pathways:
Phosphonate and phosphinate metabolism (map00440)
Metabolic pathways (map01100)

Functional classification:
Enzymes > 3. Hydrolases > 3.1  Acting on ester bonds > 3.1.4  Phosphoric-diester hydrolases > 3.1.4.55  phosphoribosyl 1,2-cyclic phosphate phosphodiesterase

Genes in model organisms:
Escherichia coli K-12 MG1655: phnP
Pseudomonas aeruginosa PAO1: PA3372

Cross-references:
COG: COG1235

References:
Hove-Jensen B et al. Physiological role of phnP-specified phosphoribosyl cyclic phosphodiesterase in catabolism of organophosphonic acids by the carbon-phosphorus lyase pathway. J Am Chem Soc 133:3617-24 (2011) doi:10.1021/ja1102713
